YAP1 regulon (part 4 of 10)
Saccharomyces cerevisiae S288c, YEASTRACT+

Systematic name: YML007W
Product: DNA-binding transcription factor YAP1
Targets: 6380 genes: 751 with DNA binding evidence, 6356 with expression evidence, 727 with both
Sign: positive means that the factor raises the gene's expression

SGA1, FMC1, PRK1, RSM25, ICE2, AIM19, RPN2, SER33, SPO22, HOP1, MAM33, YIL067C, RNR3, ARC15, YIL060W, YIL059C, VHR1, YIL055C, MMF1, PCL7, NEO1, PIG2, AGE2, TED1, PRM2,
CST6, YIL032C, EMA17, YIL028W, IRR1, ATG45, TIM44, RPB3, RPL2B, VID28, BAR1, YIL014C-A, YIL012W, DOT5, YIA6, EPS1, INP51, AIM21, IST3, PAN1, MSL1, GAT4, VLD1, YIR016W, MET28,
YAP5, FLO11, YIR020C, YIR020W-A, MRS1, SEC11, MND2, DAL4, DAL2, DAL3, NRE1, IRC24, HYR1, YPS6, PAU15, YIR042C, YIR043C, YIR044C, YJL225C, VTH2, HXT9, YJL215C, YJL213W, YJL206C, NCE101,
RCY1, YJL202C, ECM25, MBB1, UBP12, CDC6, SOP4, ATP12, PFD1, ATG27, SWI3, KRE9, RFA3, YJL169W, HAL5, YJL163C, JJJ2, HSP150, CIS3, FAR1, YJL156W-A, SSY5, INO1, DAS1, SMT1,
IDS2, ROQ1, TIM17, YAK1, RPB4, GLG2, RPS21B, MRS3, PBS2, YJL127W-A, SPT10, NIT2, GCD14, PHO86, ASF1, MDV1, CCT7, IME2, GSM1, LSB6, BCK1, YJL027C, RRN7, PET130, YJL022W,
BBC1, TPH3, YJL015C, CCT3, MAD3, YJL012C-A, NOP9, YJL009W, CCT8, CTK2, SYS1, COX16, AVT1, POL31, SUI2, MHO1, MET3, SPC1, CAL4, GPI14, ILV3, ESS1, YJR018W, LSM8, BNA1,
RAV1, PET191, MLO127, GEF1, VPS55, SSC1, TAH11, UTR1, ISY1, RAD7, CDC8, APS2, NTA1, RPA12, CCT5, ARP3, TOR1, HOC1, BNA2, AIM24, EAF6, ACF4, YJR084W, TMH11, STE18,
EMC2, BIR1, YJR096W, AIM25, VPS25, SOD1, ECM27, ABM1, CPA2, YMR1, RSM7, YJR114W, DMO1, ENT3, VPS70, MCM22, TIM8, IML1, IPA1, YJR142W, PMT4, MGM101, YJR146W, BAT2, DAN4,
DAL5, YJR154W, AAD10, THI11, YJR157W, SOR1, COS5, YKL225W, PAU16, YKL223W, FRE2, SRY1, OXP1, TRP3, UBA1, STE6, CBT1, ADD66, EAP1, TOR2, YKT6, MIA40, MST1, SDS22, ACP1,
HYM1, FAT3, SPE1, COY1, ZRT3, SNU114, MRPL38, YKL162C-A, ELF1, SRP102, YKL153W, GPM1, NNR2, YKL147C, RPT1, MRP8, CTK1, MRPL31, CMC1, YKL136W, APL2, RMA1, YKL131W, MYO3, PMU1,
YPK1, SSH4, YKL123W, DGR2, VPH2, YKL118W, SBA1, YKL115C, YKL111C, KTI12, SLD2, AAT1, SEG2, APE1, YPF1, MTC2, YKL097C, YJU2, YJU3, MBR1, BUD2, YKL091C, CUE2, MIF2, CYT2,
SRX1, MDH1, YKL083W, PSG1, AAN1, MUD2, OSI1, YNK1, YKL066W, BLI1, MPE1, NUP120, DEF1, ASK1, SFK1, PRI2, SPC42, PTM1, RGT1, AIM26, YKL036C, YKL033W-A, MAE1, TFA1, GPX1,
SKA1, CDC16, HCS1, ATP7, PUT3, ARC19, CCE1, UFD4, MRT4, LAC1, BYE1, MRP17, DID4, MET14, PAP1, OSH6, ECM9, MEH1, FOX2, FPT1, YKR012C, MIC60, YKR018C, ALY1, RQT4,
BCH2, SET3, SPO14, YKR033C, CAF4, KAE1, GAP1, YKR040C, YKR041W, UTH1, PLN1, TRK2, HFL1, MRS4, YSR3, GLG1, KTR2, PAM17, CCP1, BET3, MET1, DRE2, YKR075C, ECM4, HBS1,
TVP38, PXL1, MLP1, ESL2, PCK1, SKG1, SIR1, FLO10, VBA5, GEX2, YLL067C, YLL066C, PAU18, AYT1, MHT1, GTT2, YLL059C, HSU1, JLP1, YLL056C, YCT1, AQY2, FRE6, COF1, LDB18,
RNP1, UBI4, PRP19, IRC19, RRT7, FRA1, TPO1, HSP104, PAU17, SSA2, POM33, YLL020C, KNS1, BPT1, PUF3, YEH1, PSR1, LMO1, SFI1, DNM1, YLR001C, SSL1, SSK1, NSE1, PAM18,
LOT6, GAT3, PML1, POM34, PSR2, UBR2, SNF7, SED5, YLR030W, RAD5, SMF3, PAU23, NFG1, PDC1, FRE8, EMA19, IES3, SPT8, MNL2, PER33, SPC3, PET309, MEF1, RPL10, YLR076C,
FMP25, BOS1, EMP46, GAL2, ALT1, XDJ1, SUL2, NYV1, KIN2, HRT3, CHA4, ICT1, APC9, CDC45, LCL2, YLR108C, AHP1, CCW12, AVL9, CLF1, SRN2, YLR122C, YLR123C, YLR126C, APC2,
DCN1, CKI1, SLX4, TIS11, RKM5, NHA1, PUT1, ACF2, PEP3, YLR149C-A, YLR152C, YLR156W, ASP3-2, ASP3-3, ASP3-4, YLR161W, MAS1, SHH4, PUS5, SEC10, RPS31, UPS2, IDP2, RFX1, YLR177W,
TFS1, TOS4, YLR184W, SKG3, MDL1, ATG26, MMR1, PEX13, HCR1, UPS1, NMT1, YKE2, COQ9, YLR202C, MSS51, HMX1, ENT2, SEC13, CLB4, ATG38, CRR1, FRE1, YLR217W, COA4, MSC3,
UCC1, ADY4, BNA5, EST1, TOP3, THI7, FAR10, CSC1, GPN3, ERF2, IRC20, RCK2, SSP120, SYM1, YLR252W, CQD2, YLR257W, HSP60, LCB5, YPT6, NEJ1, YLR269C, DCS1, YLR282C, PUT7,
ECI1, RPS30A, GUF1, SEC72, YLR294C, ATP14, YLR297W, YHC1, ECM38, MET17, IMH1, CDC25, YLR311C, ATG39, MRPL15, SPH1, TAD3, VPS65, CWC24, PEX30, YLR326W, TMA10, REC102, MID2, RPS25B,
YLR334C, NUP2, VRP1, YLR338W, GAS2, YLR345W, LUG1, ATG33, VPS38, DCR2, NMD4, YLR365W, YLR366W, SSQ1, ARC18, STP3, PSY3, FBP1, YLR379W, CTF3, SMC6, REH1, STE23, CCW14, ART10,
VPS33, SKI2, GAG1, BLS1, CTR3, PUN1, YLR415C, YLR416C, CDC73, RPN13, ATG17, SPP382, TUS1, MAG2, ATG23, ECM30, DIF1, CAR2, RPS1A, SIR3, ECM7, YLR444C, NGK1, VMA6, HMG2,
SST2, YLR456W, GAB1, YLR463C, YLR464W, YML133C, COS3, YML131W, ERO1, MSC1, PGA3, NDI1, YML116W-A, ATR1, VAN1, TAF8, CTK3, BUL2, COQ5, ZDS2, MDM1, CAC2, TSL1, ARG81, RPM2,
YML090W, YML089C, UFO1, ALO1, YML082W, DUS1, CPR3, BET5, HMG1, DAK1, ITT1, ERV41, TEM1, MFT1, NTE1, HUG1, SML1, CMP2, SUR7, GAL80, RSE1, GSF2, YML047W-A, YMD8, YML034C-A,
RAD52, NDC1, RCF1, RPS17A, PPZ1, TRM9, UBX2, MIN4, YAP1, GIS4, TRM12, GLO1, VRL1, MIX17, MVP1, ADI1, ANY1, CLU1, SEC59, SOK2, FMS1, UBC7, MSS1, CSI1, PEX12,
RSF1, EIS1, YMR031W-A, ARP9, RCH1, IMP2, CCS1, SUB1, ARA2, MCM1, NUP116, YMR052C-A, STB2, SEN15, ARG7, RIM9, AEP1, SOV1, UBX4, AVO2, NAT4, MOT3, TVP18, ABF2, IRC21,
YMR075C-A, VPS20, ISF1, YMR082C, VBA1, YTA12, YMR090W, AIP1, SNZ1, MTG1, YMR099C, SRT1, LAF1, YMR103C, YPK2, PGM2, YKU80, ILV2, HFD1, EUC1, MED11, FOL3, SHH3, ASI1, YMR119W-A,
RPL15B, NCW1, POM152, JLP2, REC114, GID8, CIN4, RIM11, YMR141C, NDE1, LDO16, IMP1, NUP53, YMR155W, ATG16, MME1, CEP3, ALD2, DDR48, YMR173W-A, PAI3, ECM5, MMT1, FPY1, SPT21,
CTL1, YMR181C, GCV2, YMR193C-A, RPL36A, ICY1, YMR196W, VTI1, CIK1, ERG2, INP1, YMR206W, MGL2, DML1, CEF1, SCJ1, FSH2, UBP8, MRE11, MRPL44, ORA1, TAF7, FUS2, BCH1, CUS1,
COA6, GTO3, HOR7, MLO1, GFD1, ROY1, TIF11, TPS3, YMR262W, YMR265C, PPA2, RRN9, URA10, ZDS1, BUL1, DSK2, FCP1, PRM15, ATR2, RIT1, YKU70, NGL2, ABZ2, TDA1, JNM1,
GSR1, UBP15, GAS1, UPA2, GLC8, PRE5, YMR315W, YMR317W, ADH6, FET4, YMR321C, ERR3, YRF1-6, YNL338W, THI12, AAD14, RPD3, PFA3, FIG4, YNL324W, LEM3, VNX1, YNL319W, PFS2, ATP11,
RFA2, SKP2, MCK1, CLA4, MON2, MSB3, CAF40, CUS2, YNL285W, WSC2, HCH1, PRM1, MET2, YNL276C, GOR1, SEC2, ALP1, LYP1, YNL266W, IST1, PDR17, YIF1, ATX1, DSL1, SIP3,
GIS2, RTC4, TEX1, MRPL17, RAD50, MPA43, SLA2, ZWF1, NAR1, LAP3, KEX2, SIN4, PDR16, ELA1, SQS1, ATG4, IES2, RRG9, VID27, MRX7, MER1, SPS19, NNR1, GCR2, YNL198C,
WHI3, YNL195C, YNL194C, YNL193W, CHS1, DUG3, YNL190W, SWT21, MRPL19, YNL184C, PBR1, RHO5, MRPL22, TDA7, MDG1, YNL171C, YNL165W, PGA1, IGO1, NSG2, CUZ1, PGA2, YNL146W, MFA2, NAM9,
EAF7, FAR11, ESBP6, NMA111, MRP35, TOM70, DCP2, DMA2, APP1, YNL092W, NST1, RHO2, END3, SAL1, SWS2, FKH2, MTQ1, YNL058C, OCA2, POR1, MSG5, LAP2, YNL043C, BOP3, YNL040W,
BDP1, NCE103, BCL1, SIW14, KTR5, SAM50, HDA1, PBI2, YNL011C, ASI3, LST8, MRP7, ATG3, LRO1, CSE2, PRP2, PHO91, YNR014W, TIM23, ARE2, ATP23, MRPL50, YNR025C, CPR8, ALG12,
SSK2, PPG1, ABZ1, EGO4, ZRG17, TRM112, HOL1, BIO5, MNT4, FRE4, YNR061C, YNR064C, YNR066C, YNR068C, BSC5, PDR18, YNR071C, MAN2, COS10, PAU6, YNR077C, YOL166C, BDS1, PAU20, YOL160W,
YOL159C-A, CSS3, ENB1, IMA2, HXT11, HPF1, ZPS1, YOL153C, YOL150C, PEX11, PSF3, RIB4, RTC1, HRT1, GAS4, VPS68, TRM13, HRP1, SMF1, MCH4, MSN1, PTH4, SKM1, MSB4, INO4,
YOL106W, NDJ1, ITR2, PKH2, YOL099C, COQ3, SPO21, MSH2, HAL9, MPD2, DUF1, MHF1, ATG34, ATG19, DSC2, SDH5, INP54, MET22, CRT10, APM4, MAM3, ARG1, GPM3, THI20, AIM39,
GAL11, GSH2, RRT8, PEX15, NTG2, PRE6, YOL037C, YOL035C, YOL029C, MDM38, MIM1, YOL024W, IFM1, TOS7, TLG2, ESC8, CMK2, YOL014W, MDM12, COQ10, PHO80, ALG6, DNL4, SLG1, YOR008W-B,
AUS1, YOR012W, YOR013W, ERP4, YOR019W, HSP10, DDL1, STI1, CIN5, DFG16, CRS5, HMS1, EXO1, PEP12, CYC2, HIR2, CKB2, GLO4, CUE5, WHI2, RSB1, YOR053W, VHS3, YOR055W, SGT1,
LPL1, SLD7, CKA2, YOR062C, YOR072W, SGO1, SKI7, BUD21, ATX2, WHI5, OST3, YVC1, PTC5, YOR097C, CRC1, YOR102W, OST2, PIN2, YOR105W, VAM3, INP53, YOR111W, CEX1, AZF1, CIM1,
TRS33, RPT5, RTC5, GCY1, YOR121C, UBP2, IAH1, RGA1, AFI1, ORT1, YOR131C, BAG7, IRC14, IDH2, SIA1, MDM32, SPP2, MRPL23, ATG40, PDR5, ISN1, NFI1, PUP1, PNS1, DDP1,
SEY1, LCB4, MED4, ALE1, DCI1, LAS17, GSP2, TUF1, IES4, SPR1, PEX27, TOA1, MCA1, BFR1, YOR199W, MRM1, HIS3, GEP3, PTP2, NPT1, MGM1, SPR2, AIM41, YOR218C, RCN2,
DSC3, YOR225W, HER1, MKK1, HES1, YOR238W, ABP140, APC5, TUM1, SEC63, OSW1, TRE2, HNT3, RPT4, GPN2, RBL2, PNT1, HRK1, YOR268C, PAC1, TPO4, MOD5, HEM4, RFM1, YOR283W,
HUA2, RDL1, RDL2, MPD1, YOR289W, SNF2, YOR292C, YOR296W, MUM3, MBF1, YOR302W, CPA1, RRG7, DGK1, SPS4, COT1, FAA1, LDB19, PRO2, KRE5, UBC11, YOR343C, YOR345C, PUT4, CIN1,
TFB6, SOG2, PIP2, YOR365C, MRS6, ALD4, YOR376W, FIT3, FRE5, YOR385W, PHR1, YOR387C, FDH1, YOR389W, HSP33, ERR1, YRF1-7, HSP32, FEX2, YPL278C, YPL277C, MDL2, DIP5, YPL264C, FUM1,
YPL261C, THI21, BBP1, VIK1, GYP5, YPL247C, RBD2, HUT1, HSP82, VMA11, NSL1, SSO1, USV1, YPL229W, CET1, ALG5, CHP1, MMT2, GRE1, FMP40, FLC1, PCL8, LEA1, PGC1, TPK2,
AFT2, ETL1, YPL197C, MIY2, NAB3, GUP2, POS5, UIP4, YPL185W, YPL182C, CTI6, PPQ1, CUP9, TRE1, NIP100, MRPL40, OYE3, DAP1, MRX4, REV3, ATG29, SET6, MLH3, BEM4, KIP2,
PEP4, RRD2, YPL150W, ATG5, PXA1, FRK1, MKK2, UME1, RPL5, SPO19, RNY1, MEI5, DBP1, MRP51, YPL114W, PEX25, GDE1, CQD1, YPL108W, MSD1, FMP30, YPL102C, ELP4, ATG21, MGR2,
PNG1, EEB1, GLR1, RLM1, YDC1, BRO1, YPL080C, YPL073C, CWC27, YPL062W, ALD6, GRX5, SUR1, LCL1, LEE1, ARL3, VPS16, YPL044C, ISM1, YPL039W, SRL4, PHO85, SUV3, MET12, RAD1,
ECM23, ULP1, VTC3, CTF19, IRC15, SWI1, HST2, CIP1, MRPS16, TAF3, RET3, RQC2, CHL1, TFC8, NCR1, LSP1, ULA1, SNF8, CIT3, YPR003C, HAL1, HAA1, MRX21, CMR3, YPR015C,
DSS4, MCM4, SDD4, EAF3, CCL1, ATH1, YPR027C, YOP1, APL4, CSR2, HTS1, ARP7, VMA13, TIP41, PUF2, THP3, YPR050C, NHP6A, TFB4, YPR059C, JID1, YPR063C, YPR064W, ROX1, UBA3,
ISA2, HOS1, SPE3, MED1, YPR071W, NOT5, LTP1, OPY2, YPR078C, MRL1, GRS2, DIB1, YPR084W, YPR089W, YPR092W, RDS3, SYT1, YPR096C, LEC1, TMH18, MRPL51, SNT309, PRE2, RPN7, GLD1,
DBF20, ALE2, RRG8, CLB2, CTR1, YLH47, YPR126C, YPR130C, NAT3, MSS18, CTF4, YPR136C, YPR146C, NCE102, SUE1, PIN3, NCA2, TDA6, CUR1, MMS1, RHO1, MRP2, MET16, NUT2, JIP5,
BSP1, YPR172W, DPB2, YPR177C, PRP4, HDA3, SEC23, DPM1, ATG13, PZF1, MLC2, RPC82, HPA2, OPT2, YPR195C, SGE1, ARR1, ARR3, YPR202W, OLI1, Q0144, GDH3, CNE1, YAL056C-A, ACS1,
FLC2, OAF1, BOL1, PTA1, ERV46, CYC3, YAL034C-B, PRP45, MYO4, FRT2, SAW1, ATS1, PSK1, TPD3, SYN8, SPO7, FUN14, ERP2, YAL004W, VPS8, TFC3, RFA1, PAU7, DFP1, YAR030C,
FLO1, YAR053W, YAR066W, YAR068W, YAR069C, YAR070C, YBL113C, YBL109W, PAU9, YBL107W-A, MIX23, SRO77, SEA4, SFT2, ECM21, MAP2, RPL23A, BOI1, ALG3, PET112, ATG8, YBL077W, SSA3, AAR2, YBL065W,
PRX1, KIP1, YBL062W, SKT5, YEL1, IAI11, SHP1, PTH2, PTC3, SEC17, RRT1, PRE7, ERD2, MRPL16, YBL036C, POL12, STU1, RIB1, YBL029C-A, RRN10, PIM1, RFT1, APN2, PEP1, ACH1,
LDB7, ECM15, NTH2, COQ1, GPI18, RCR1, UGA2, FLR1, IPP1, YBR012C, YBR013C, CPP1, GAL7, GAL10, POA1, SCO2, OLA1, YPK3, EDS1, PDX3, SCO1, FIG1, CST26, QDR3, TCM62,
ZTA1, FMP23, REG2, YBR053C, YRO2, MRX18, AKL1, YBR062C, ECM2, TIP1, ALG14, YBR071W, HSP26, SLM4, SEC18, SPT7, IST2, KHA1, GWT1, DPB11, ARG3, EXO70, ALY2, ARP4, PRY1,
ARG2, YJL070C, YJL068C, MPM1, YJL064W, LAS21, YHC3, PEP8, YJL052C-A, RTT101, AIM22, SDH9, GYP6, YJL043W, MHP1, TAD2, KAR2, MAD2, ECM19, YLL017W, SDC25, YPR204W, YBR219C, YCL019W, YBL005W-B,
YDR098C-B, YDR170W-A, YDR210C-C, CSH1, YDR261C-C, YDR365W-B, LYS20, YER053C-A, YER138C, YER159C-A, YGR161C-D, YGR027W-B, YGR038C-A, YGR038C-B, YAR010C, YGR109W-B, YGR109W-A, YHL009W-B, YHL009W-A, YIL171W, YJR027W, YJR028W, YJR026W, YLR157C-B, LYS21,
YLR035C-A, HSK3, YLR157C-A, YLR227W-B, YLR227W-A, YLR256W-A, ERI1, YML039W, YML040W, YMR045C, YNL284C-A, YNL284C-B, YOL103W-A, MIP6, YOR142W-B, YOR142W-A, YOR192C-A, YOR343W-A, YRF1-8, YPL257W-A, YPL257W-B, YPL060C-A, YPR137C-B, YPR137C-A, YPR158C-C,
YPR158W-A, YBL005W-A, YBR012W-A, AAP1, YBL101W-B, YBR012W-B, YCL020W, YDR210C-D, YDR261W-B, YHR214C-B, YHR214C-C, YLR410W-B, YML045W-A, YMR046C, YMR050C, YMR051C, YOR192C-B, YIL082W, YLR154W-A, YLR434C

Microarray analysis - WT vs TF Deletion (indirect evidence; Salin 2008, PMID 18627600). Strain BY4742. Condition: Grown in YPD medium at 30 ºC to and A600 of 0.5. Sodium selenite (1 mM) treatment for 60 min. Transcription factor gene deletion. Genes positively regulated (2543):
PAU8, FLO9, YBR089W, NHP6B, PBY1, YBR096W, VPS15, MMS4, YBR099C, FES1, EXO84, SIF2, VID24, SND3, IML3, CMD1, ALG1, YSA1, RAD16, TKL2, MRPL36, PTC4, TPS1, ATG14, OPY1,
SHE3, AGP2, HSL7, YBR137W, ATG42, ADH5, MRPS9, YSW1, ARA1, APD1, IFA38, TOS1, EXO5, UBS1, TYR1, NPL4, UMP1, YBR178W, FZO1, DTR1, SMP1, YPC1, YBR184W, MBA1, YBR191W-A,
MED8, AIM4, MSI1, KTR4, BEM1, DER1, COS111, LDH1, FTH1, ERV15, AME1, HPC2, YBP1, ATG12, PYC2, PDB1, TDP1, YBR225W, MCX1, OM14, DAD3, VHC1, ABD1, THI2, VVS1,
ALG7, GPX2, HIS7, ARO4, SPO23, MRPS5, DUT1, TRS20, MTC4, RCF3, RIB5, POP4, SHG1, RGD1, MIC12, SLM6, SDH8, HSM3, UBX7, CHK1, PPS1, PAF1, SAF1, SSH1, YBR284W,
HAB1, YBR287W, SNF5, BSD2, CTP1, SUL1, PCA1, PHO89, MAL33, MAL32, YBR300C, PAU24, COS2, VBA3, HMLALPHA2, HMLALPHA1, YCL065W, MIC10, PRD1, PEX34, KAR4, PBN1, EMC1, MGR1, PDI1,
YCL042W, GLK1, GID7, GRX1, MXR2, STE50, FUS1, FRM2, YCL021W-A, DCC1, ILV6, STP22, PGS1, YCL001W-A, YCL001W-B, MRPL32, YCP4, CIT2, SAT4, ADP1, PGK1, CWH43, HTL1, HSP30, YCR023C,
SLM5, PMP1, YCR025C, TAF2, PER1, ARE1, RSC6, TVS1, YCR064C, SED4, ATG15, CPR4, SOL2, ERS1, FUB1, PTC6, SRB8, AHC2, KIN82, MSH3, HMRA2, EMA35, YCR102C, PAU3, YDL247W-A,
HXT15, THI13, AAD4, YDL240C-A, YPD1, GYP7, PTP1, YDL228C, WHI4, HBT1, FMP45, PRR2, YDL211C, YCX1, RTN2, YDL199C, GGC1, ASF2, SEC31, SNF3, UFD2, PPH22, RPL41A, MRX19, AIT1,
UGA3, FAP7, CDC9, ENT1, DHH1, YDL159W-A, RPN5, LDB17, BPL1, RPO21, SCM3, RGT2, ARF2, PPH21, SRF1, CDC53, STF1, VCX1, CDC48, HNT1, YDL124W, SNA4, UBP1, YDL118W, CYK3,
IWR1, TMA17, YDL109C, KIN28, QRI7, QRI1, DUN1, RPN6, YDL094C, SRP14, RAM1, NUR1, YDL086W, MRK1, VAM6, RXT3, YET3, CBS1, PEX19, YDL062W, USO1, MBP1, MCH1, PBP4, KNH1,
NPC2, PRP11, YDL041W, BSC1, GPR1, SLM3, PRP9, MRX9, RTK1, YDL023C, GPM2, RPN4, OSH2, YDL011C, GRX6, YDL009C, APC11, RPT2, PTC1, MED2, NHP10, NTH1, YRB1, SNQ2, PSF1,
RAD61, YDR015C, DAD1, PST2, LYS14, CPP3, ARO3, ENA1, RSM10, NRG1, HEM13, BAP3, DET1, DBF4, CDC34, EMC10, TGL2, UBC5, YDR061W, AIM7, RRG1, OCA6, DOS2, DOA4, PAA1,
IPT1, TPS2, SED1, SHU2, PET100, VPS41, RRP8, AFR1, SLU7, UBC13, GIS1, MSH6, BMH2, TMS1, PDS1, MRX14, TMA64, DPB4, YDR124W, SWF1, YDR131C, MRX16, YDR133C, CCW22, RGP1,
DOP1, KGD2, NUM1, HOM2, SAC3, STB3, HSP42, RSM24, UBC1, SCC2, CDC1, CCT6, HST4, NUP42, YDR193W, MSS116, REF2, CAB5, YDR199W, VPS64, RAV2, MSC2, EBS1, MSS4, TCP1,
AHA1, ADR1, RAD9, GTB1, SIR4, COX20, FMN1, MRPL7, AMD2, PEX5, MNN10, TRS23, VHS1, YDR248C, PAM1, CTA1, RKM4, HSP78, YAP6, YDR262W, DIN7, AKR1, PEX10, HEL2, CIA1,
MSW1, CCC2, GLO2, PMP3, RNH202, MRX10, DPP1, MGP12, INM2, NSE3, YDR290W, SSD1, HDA2, MHR1, CPR5, HNT2, PMT7, MCM21, TIM11, YSP2, SKP1, PEX3, UBX5, IRC3, MSN5,
MRX8, MRPS28, YDR338C, HXT7, HXT6, HXT3, ATP22, TRR1, TRP4, GGA1, SEM1, CDC40, YPR1, CTS2, FRQ1, PHO92, BCS1, ARH1, ATP17, LSM6, SDH6, ARO10, NKP1, CIN10, RVS167,
SAC7, IAT4, SPT3, SHE9, RPT3, YDR396W, YDR401W, DIT1, MRP20, PDR15, TRS120, ADE8, DFM1, ERD1, HKR1, ARO80, CAD1, RPN9, CYM1, PPM1, THI74, LRS4, YDR445C, RPS18A, PPN1,
TSA2, PFA5, MFA1, MRPL28, PKH3, TLG1, UGO1, TRS31, JIP4, SNF1, PEX29, PHO8, VPS52, MZM1, VPS3, LCD1, LPP1, PSP1, GNP1, YDR509W, SDH7, EMI1, SLF1, EMI2, SPS1,
APA2, KRE28, STL1, FDC1, YDR541C, PAU10, YDR543C, YRF1-1, YEL077C, YEL075W-A, YEL074W, RMD6, DLD3, YEL067C, SIT1, AVT2, NPR2, PRB1, AFG1, RML2, PAU2, FRD1, GLY1, YEF1, CYC7,
RAD23, UTR5, MTC7, SPF1, ECM10, YEL028W, YEL023C, EAF5, GTT3, NPP2, GLC3, GCN4, YEL008W, MIT1, YEA6, VAB2, WBP1, MNN1, SEC3, NTF2, YER010C, PRE1, FAA2, BIM1, AFG3,
ISC1, SBH2, GPA2, RPN3, SRB4, CHO1, CHZ1, YPT31, ZRG8, EDC2, PHM8, HVG1, GLN3, YEN1, ACA1, RSM18, HOM3, PIC2, HIS1, PET117, ICL1, RGI1, ICP55, AIM9, GET2,
AIM10, SBH1, TRP2, IES5, AIM11, PUP3, SHC1, YER097W, UBC6, AST2, SSA4, MAM1, GLE2, SPR6, AVT6, SCS2, COM2, GDI1, RTR1, COX15, MAG1, DDI1, UBP5, SCC4, YER158C,
BUR6, SPT2, RAD4, GCG1, CCA1, ADK2, TMT1, BMH1, DMC1, ISC10, FMP10, TOG1, PUG1, YER188W, YFL068W, YFL067W, YFL066C, YFL063W, COS4, DDI3, SNO3, SNZ3, AAD16, AGP3, AQY3,
YFL051C, ALR2, OTU1, LAM5, FET5, MIL1, YFL032W, HAC1, AGX1, CAF16, GYP8, EPL1, PAU5, LPD1, MDJ1, HSP12, YFL012W-A, WWM1, CDC4, SEC4, YPI1, RPN11, FAR7, UBP6, CMK1,
GSY1, IGD1, YFR018C, ATG18, ROG3, LSB3, ECO1, CDC14, MET10, YFR035C, CDC26, IRC5, IRC6, DUG1, MRX20, RMD8, KGD4, PRE4, RPN12, HXK1, YFR054C, IRC7, PAU11, YGL260W, YPS5,
VEL1, MNT2, FZF1, RTG2, RMR1, ZIP2, PDE1, TAD1, DOC1, YGL239C, HAP2, TAN1, EMC4, SAP4, SHE10, MTC3, SDT1, EDC1, NIF3, BOL2, MDM34, YGL218W, CLG1, YGL214W, SKI8,
YPT32, SIP2, POX1, YGL204C, EMP24, YGL199C, YIP4, MDS3, HOS2, RPS26A, TPN1, YGL185C, STR3, YGL182C, ATG1, TOS3, MPT5, HUR1, CUP2, YRB30, RAD54, AIM14, YGL159W, ARI1, AMS1,
LYS5, PEX14, YGL152C, NUT1, INO80, ARO2, RPL9A, HUL5, YGL140C, MRM2, PCL10, ITC1, YGL132W, CWC23, MET13, MON1, GPG1, COQ8, YGL118C, YGL114W, TAF6, RMD9, USE1, TOS8, VPS45,
NBP35, LIF1, YGL088W, SCY1, MIY3, YGL081W, YGL074C, AFT1, RPB9, YGL069C, ALG2, PYC1, DUO1, PKP2, GEP7, SDS23, ERV14, YGL052W, MST27, RIM8, RNA15, DST1, HEM2, YGL039W, OCH1,
PNC1, VIR1, HOP2, TRP5, PGD1, STT3, GET1, ATE1, PDR1, ERG4, SCL1, MPO1, BRP1, PMC1, COG7, RPN14, ERP6, ERG26, TFG2, PRP18, ECT1, STF2, SEC9, YGR011W, MCY1,
MTL1, YGR026W, MSP1, ERV1, GSC2, TIM21, RPL26B, CAX4, ACB1, YGR039W, MTE1, NQM1, YGR051C, MCO32, MUP1, VHT1, GID10, ROM1, PEX8, TOM20, GCD2, MRP13, PIL1, PDC6, CTT1,
NNF2, DBF2, RRP46, ASK10, PCP1, SRB5, VMA21, VOA1, YGR107W, CLD1, YGR111W, SHY1, YGR115C, YGR117C, NUP57, YGR122W, YGR122C-A, VSB1, YGR126W, YGR130C, FHN1, LSB1, YGR137W, VPS62, BTN2,
SKN1, THI4, ECL1, NAT2, GPC1, CCM1, PTI1, RTS3, GTR2, MRPS35, CLC1, PUS6, PSD2, MSM1, YIP1, YGR176W, PBP1, RNR4, TIM13, YGR182C, UBR1, TDH3, PDX1, XKS1, YGR201C,
PCT1, YCH1, MVB12, TRX2, GPI1, CRM1, MRPL9, TOS2, HSV2, BNS1, YGR237C, YAP1802, MPC3, LSC2, CPD1, SOL4, RIE1, GCN5, PUP2, RAD2, SAY1, YGR266W, HUA1, SLH1, RTT102,
RNH70, YOR1, BGL2, ERV29, MAL11, YGR290W, MAL12, PAU12, COS6, YRF1-3, YHL050C, YHL049C, COS8, ARN2, PAU13, PXP3, DFP4, ECM34, ARN1, YHL037C, VMR1, GOS1, ECM29, WSC4, RIM101,
RIM4, NPR3, AIM17, YLF2, ETP1, YAP3, YHL008C, SHU1, HSE1, OSH7, GPA1, SOD2, RPL27A, VPS29, SPO13, YSC84, YSC83, ARG4, MAS2, RPN1, DAP2, YHI9, SLT2, YHR033W, NEL1,
BCD1, DOG2, DOG1, YHK8, CUP1-1, YHR054C, CPR2, RRP4, PCL5, PTC7, SAE3, LRP1, KSP1, SAM35, RTC3, YNG2, MSR1, AHT1, YHR095W, HXT5, PAL2, GEP4, BIG1, KIC1, TRR2,
CTM1, ERP5, UBA4, YHR112C, ORC6, CIA2, YHR125W, ECM14, ARO9, YHR138C, SPS100, YHR139C-A, YHR140W, PEX28, LAM1, REC104, TDA11, MPC2, PRP8, MTG2, ATG7, CTR2, ROF1, STB5, OYE2,
SVP26, SSP1, GPI16, PTH1, ERG9, LNP1, MDM31, AIM18, AIM46, PPX1, SCH9, CRG1, FLO5, YHR212C, YHR213W, YHR214W-A, YHR217C, YHR218W, YHR219W, YIL177C, PAU14, YIL175W, VTH1, IMA3, YIL168W,
COA1, UBP7, GUT2, RRD1, VPR1, ATG32, NDC80, SSL2, CCT2, REV7, OM45, VHS2, MET18, AYR1, POG1, QDR1, PRM5, HIS5, NUP159, YIL108W, PFK26, MOB1, SHQ1, YIL102C, XBP1,
SGA1, BMT5, PRK1, RSM25, AVT7, KTR7, RCI37, SEC28, RPN2, SER33, SPO22, HOP1, MAM33, YIL067C, RNR3, FIS1, ARC15, YIL059C, VHR1, YIL055C, NEO1, AGE2, TED1, PRM2, CST6,
BCY1, YIL032C, YIL028W, IRR1, ATG45, RPB3, VID28, BAR1, YIL012W, NAS2, YIA6, EPS1, INP51, SGN1, MPH1, IST3, PAN1, MSL1, GAT4, VLD1, RPR2, YIR016W, MET28, YAP5, FLO11,
YIR020C, MRS1, SEC11, INA22, MND2, DAL4, DAL2, DAL7, MGA2, HYR1, GTT1, YPS6, PAU15, YIR043C, YJL225C, HXT9, YJL218W, YJL215C, YJL213W, NCE101, RCY1, YJL202C, MBB1, CDC6, RPS14B,
RPL39, ATP12, ATG27, SWI3, RFA3, YJL169W, HAL5, YJL163C, JJJ2, HSP150, YJL156W-A, SSY5, VPS35, INO1, SMT1, ROQ1, TIM17, YAK1, RPB4, GLG2, YJL127W-A, SPT10, NIT2, YJL119C, ASF1,
MDV1, CCT7, YJL107C, GSM1, LSB6, BCK1, RNR2, APS3, YJL015C, CCT3, MAD3, YJL012C-A, RPC17, YJL009W, YJL007C, SYS1, COX16, AVT1, POL31, MHO1, MET3, SPC1, CAL4, GPI14, BNA1,
RAV1, PET191, RAD26, MLO127, GEF1, POL32, SSC1, TAH11, CYC1, ISY1, RAD7, KCH1, CDC8, APS2, PTK2, NTA1, ARP3, OPI3, HOC1, CDC11, MIR1, YJR084W, TMH11, STE18, EMC2,
BIR1, YJR096W, AIM25, SOD1, ECM27, LIH1, CPA2, YMR1, NNF1, YJR114W, YJR115W, DMO1, ENT3, VPS70, MNS1, MCM22, TIM8, IML1, PMT4, MGM101, YJR146W, BAT2, YJR149W, DAL5, YJR154W,
AAD10, YJR157W, SOR1, COS5, YKL225W, FRE2, SRY1, TRP3, UBA1, STE6, CBT1, ADD66, TOR2, PTK1, YKT6, MIA40, MST1, ACP1, HYM1, PXA2, FAT3, MTR2, SPE1, STE3, ZRT3,
TPO5, SNU114, MRPL38, YKL162C-A, ELF1, SRP102, YKL153W, GPM1, YKL147C, AVT3, RPT1, MRP8, YKL136W, APL2, YKL131W, MYO3, YPK1, YKL123W, DGR2, VPH2, YKL118W, SBA1, RAD27, SEG2, GFA1,
APE1, YPF1, YKL097C, YJU3, MBR1, BUD2, YKL091C, MIF2, CYT2, SRX1, HOT13, YKL083W, PSG1, MUD2, OSI1, YKL070W, YNK1, YET1, DEF1, ASK1, SFK1, PRI2, MMO1, SPC42, PTM1,
AIM26, YKL036C, UGP1, TUL1, YKL033W-A, GPX1, SKA1, CDC16, ATP7, PUT3, ARC19, CCE1, UFD4, LAC1, SFT1, MRP17, VPS1, PAP1, FOX2, TOF2, FPT1, YKR012C, PRY2, MIC60, YKR018C,
VPS51, ALY1, RQT4, SET3, SPO14, CAF4, SPC34, GAP1, YKR040C, YKR041W, UTH1, PLN1, TRK2, HFL1, MRS4, YSR3, RPS21A, GLG1, KTR2, CCP1, MET1, YKR075C, ECM4, MSA2, VPS501,
HBS1, TVP38, TGL4, MLP1, ESL2, PCK1, UBP11, SKG1, SIR1, GEX2, YLL067C, YLL066C, PAU18, AYT1, MHT1, GTT2, YLL059C, HSU1, YLL056C, YCT1, AQY2, FRE6, COF1, LDB18, RNP1,
SDH2, UBI4, YLL037W, IRC19, GPI13, RRT7, TPO1, HSP104, SSA2, POM33, KNS1, BPT1, PUF3, YEH1, PSR1, LMO1, SFI1, DNM1, YLR001C, THI73, SSL1, SSK1, NSE1, PAM18, LOT6,
YLR012C, GAT3, PML1, POM34, PSR2, UBR2, SNF7, SED5, YLR030W, RAD5, SMF3, PAU23, PDC1, IES3, NRS1, SPT8, MNL2, PER33, SND2, SPC3, PET309, YLR076C, FMP25, BOS1, EMP46,
GAL2, ALT1, XDJ1, SUL2, NYV1, HRT3, CHA4, ICT1, ERG27, APC9, CDC45, LCL2, REX3, YLR108C, CCW12, MSL5, CLF1, TML25, SRN2, YLR122C, APC2, DCN1, CKI1, TIS11, RKM5,
YLR140W, PUT1, RMP1, GID11, YLR149C-A, PCD1, YLR152C, ASP3-1, YLR156W, ASP3-2, YLR161W, MAS1, SHH4, PUS5, SEC10, RPS31, UPS2, IDP2, RFX1, YLR177W, TFS1, SWI6, YLR184W, SKG3, ATG26,
HCR1, UPS1, NCW2, NMT1, YKE2, COQ9, YLR202C, MSS51, HMX1, ENT2, SEC13, CLB4, ATG38, CRR1, FRE1, CPR6, YLR217W, COA4, MSC3, CCC1, UCC1, YLR225C, ADY4, CDC42, EST1,
YLR235C, THI7, FAR10, CSC1, IRC20, RCK2, SSP120, SYM1, YLR252W, CQD2, HAP1, YLR257W, HSP60, LCB5, YPT6, NEJ1, YLR269C, DCS1, CMG1, RSO55, YLR282C, PUT7, ECI1, MEC3, SEC72,
YLR294C, YLR297W, YHC1, ECM38, YLR302C, MET17, IMH1, YLR311C, MRPL15, SPH1, VPS65, PEX30, TMA10, REC102, MID2, RPS25B, YLR334C, VRP1, YLR338W, GAS2, YLR345W, YLR349W, LUG1, ATG33, VPS38,
DCR2, YLR365W, SSQ1, ARC18, PSY3, YLR379W, SMC6, REH1, STE23, CCW14, ART10, VPS33, BLS1, CTR3, PUN1, YLR415C, YLR416C, RPN13, ATG17, TDA5, MAG2, YLR428C, ATG23, ECM30, CAR2,
RPS1A, ECM7, YLR444C, NGK1, VMA6, HMG2, LEU3, GAB1, YLR460C, YLR463C, YLR465C, YRF1-4, YML133C, COS3, YML131W, ERO1, COX14, MSC1, PGA3, TUB3, YML122C, NDI1, NGL3, YML116W-A, ATR1,
CTK3, BUL2, COQ5, ZDS2, SEC65, MDM1, CAC2, TSL1, YML099W-A, ARG81, TAF13, RPM2, YML090W, YML089C, ALO1, YML082W, DUS1, CPR3, BET5, HMG1, DAK1, ITT1, ERV41, TEM1, MFT1,
NTE1, HUG1, CMP2, CYB2, SUR7, GAL80, RSE1, GSF2, YML047W-A, VPS71, YMD8, YML034C-A, RAD52, NDC1, RCF1, TSA1, PPZ1, TAF11, TRM9, UBX2, MIN4, YAP1, TRM12, GLO1, VRL1,
MIX17, MVP1, ADI1, CLU1, SOK2, FMS1, UBC7, MSS1, CSI1, PEX12, EIS1, YMR031W-A, ARP9, RCH1, IMP2, CCS1, SUB1, ARA2, MCM1, NUP116, YMR052C-A, STB2, FET3, SEN15, ARG7,
RIM9, AEP1, KAR5, UBX4, AVO2, NAT4, TVP18, ABF2, SDD2, RCO1, YMR075C-A, VPS20, ISF1, PDL32, VBA1, YTA12, YMR090W, AIP1, SNO1, SNZ1, MTG1, YMR099C, SRT1, LAF1, YMR103C,
PGM2, ILV2, HFD1, EUC1, MED11, ASI1, YMR119W-A, YMR122C, NCW1, STO1, REC114, ERG29, RIM11, YMR141C, NDE1, LDO16, NUP53, YMR155W, AIM36, CVM1, MSS11, ALD2, EAR1, DDR48, YMR173W-A,
PAI3, ECM5, MMT1, FPY1, CTL1, HSC82, GCV2, YMR193C-A, RPL36A, ICY1, YMR196W, VTI1, INP1, YMR206W, MGL2, EFR3, CEF1, MRPL44, ORA1, TAF7, PEP5, FUS2, BCH1, CUS1, COA6,
GAD1, GTO3, HOR7, MLO1, YMR254C, GFD1, PET111, ROY1, TIF11, TPS3, YMR262W, CUE1, YMR265C, PPA2, URA10, ZDS1, RCE1, BUL1, DSK2, FCP1, PRM15, CAT8, GPI12, AEP2, YKU70,
NGL2, TDA1, JNM1, YME2, UBP15, UPA2, GLC8, PRE5, YMR315W, YMR317W, ADH6, FET4, ERR3, YRF1-6, YNL338W, THI12, AAD14, RPD3, PFA3, YNL324W, LEM3, VNX1, ABH1, YNL319W, PFS2,
ATP11, SKP2, MRPS18, MON2, MSB3, CAF40, CUS2, YNL285W, WSC2, HCH1, ERG24, PRM1, MET2, YNL276C, GOR1, LYP1, YNL266W, IST1, YIF1, ATX1, DSL1, GIS2, TEX1, CWC25, SLA2,
ATG2, ZWF1, LAP3, SIN4, PDR16, SQS1, ATG4, MGS1, IES2, PEX17, RRG9, VID27, YNL208W, SPS19, NNR1, WHI3, YNL195C, YNL194C, YNL193W, CHS1, YNL190W, SWT21, YNL184C, TDA7, MDG1,
APC1, SKO1, BNI5, YNL165W, NSG2, CUZ1, PGA2, MFA2, NAM9, YNL134C, CPT1, NRK1, TEP1, FAR11, ESBP6, NMA111, TOM70, DCP2, YNL115C, RAS2, APP1, YNL092W, NST1, SAL1, SWS2,
FKH2, YNL067W-A, MTQ1, YNL058C, YNL057W, OCA2, POR1, MSG5, LAP2, YNL043C, BOP3, YNL040W, NCE103, SIW14, SAM50, HDA1, PBI2, YNL011C, ASI3, LST8, MRP7, CIT1, ATO2, VPS27, ATG3,
LRO1, CSE2, PHO91, YNR014W, ARE2, MRPL50, YNR025C, CPR8, ALG12, SSK2, PPG1, SOL1, EGO4, RSM19, ZRG17, YNR048W, BIO5, BIO3, MNT4, FRE4, YNR061C, YNR064C, YNR065C, YNR066C, YNR068C,
BSC5, PDR18, YNR071C, MAN2, COS10, YNR077C, YOL166C, BDS1, PAU20, YOL159C-A, CSS3, ENB1, IMA2, HXT11, HPF1, ZPS1, YOL153C, YOL150C, PEX11, PSF3, RIB4, YOL134C, GAS4, YOL131W, TRM13,
SMF1, MCH4, MSN1, PTH4, SKM1, MSB4, INO4, YOL106W, NDJ1, ITR2, TPT1, PKH2, YOL099C, SDD3, COQ3, SPO21, MSH2, HAL9, MPD2, DUF1, MHF1, YOL085C, ATG34, ATG19, YOL079W,
DSC2, SDH5, RTG1, INP54, MET22, CRT10, APM4, ARG1, GPM3, THI20, AIM39, DDR2, GSH2, RRT8, NTG2, NGL1, PRE6, YOL037C, YOL029C, YOL024W, IFM1, TLG2, ESC8, CMK2, IRC10,
HRD1, MDM12, RPB11, ALG6, DNL4, SLG1, YOR008W-B, YOR013W, ERP4, HSP10, DDL1, AHC1, STI1, CIN5, DFG16, HMS1, EXO1, PEP12, CYC2, HIR2, GLO4, CUE5, WHI2, TMC1, YOR053W,
VHS3, YOR055W, SGT1, LPL1, SLD7, CKA2, YOR062C, VAM10, YOR072W, SGO1, UFE1, RTS2, ATX2, OST3, TCB1, YVC1, YOR097C, CRC1, OST2, PIN2, YOR105W, INP53, CEX1, AZF1, CIM1,
TRS33, RPT5, RTC5, GCY1, YOR121C, UBP2, IAH1, RGA1, AFI1, ORT1, YOR131C, BAG7, IRC14, IDH2, SIA1, RUP1, MDM32, SPP2, MRPL23, ATG40, PDR5, ISN1, PUP1, PNS1, DDP1,
SEY1, YOR170W, LCB4, MED4, DCI1, LAS17, GSP2, YOR186W, TUF1, IES4, SPR1, PEX27, TOA1, MCA1, MRM1, HIS3, YOR203W, GEP3, PTP2, NPT1, MGM1, SPR2, YOR218C, RCN2, DSC3,
YOR225W, ISU2, MKK1, HES1, YOR238W, SRL1, APC5, TRE2, RPT4, GPN2, RBL2, PNT1, YOR268C, TPO4, MOD5, CAF20, YOR277C, HEM4, RFM1, YOR283W, RDL1, MPD1, YOR289W, YPK9, YOR292C,
MUM3, MBF1, YOR302W, CPA1, RRG7, DGK1, COT1, LDB19, PRO2, SNC2, KRE5, YOR343C, YOR345C, PYK2, PUT4, CIN1, MEK1, TFB6, SOG2, MSC6, PIP2, YOR364W, YOR365C, MRS6, NUD1,
ALD4, YOR376W, FIT3, FRE5, YOR385W, PHR1, YOR387C, FDH1, YOR389W, HSP33, ERR1, YRF1-7, YPL277C, SAM4, MDL2, YPL264C, YPL261C, CUB1, RPL36B, GYP5, YPL247C, RBD2, HUT1, SRP68, HSP82,
YPL238C, VMA11, SSO1, USV1, CET1, CHP1, MMT2, GRE1, FMP40, PCL8, LEA1, PGC1, TPK2, AFT2, YPL197C, OXR1, MIY2, NAB3, POS5, UIP4, YPL185W, CBC2, CUP9, TRE1, MRPL40,
OYE3, MRX4, SET6, BEM4, TGS1, PRM4, PEP4, RRD2, PRP46, YPL150W, ATG5, PXA1, MKK2, UME1, YPL136W, RPL5, SPO19, KAP120, RNY1, MEI5, DBP1, MRP51, YPL114W, GDE1, SYH1,
YPL102C, ATG21, INA17, MGR2, PNG1, GLR1, YPL088W, BRO1, SEN54, YPL080C, CWC27, ALD6, GRX5, SUR1, LGE1, LEE1, OAZ1, ARL3, VPS16, MRX11, YPL039W, MET31, SRL4, PHO85, RAD1,
ECM23, ULP1, CTF19, IRC15, SWI1, HST2, CIP1, MRPS16, TAF3, RET3, RQC2, TFC8, NCR1, LSP1, ULA1, SNF8, HAT1, CIT3, YPR003C, HAA1, MRX21, CMR3, YPR015C, ATP20, SDD4,
EAF3, CCL1, ATH1, YPR027C, YOP1, APL4, CSR2, HTS1, TIP41, PUF2, THP3, MCM16, YPR050C, TFB4, YPR059C, JID1, ROX1, UBA3, ISA2, HOS1, SPE3, NOT5, LTP1, OPY2, YPR077C,
YPR078C, MRL1, YPR084W, YPR089W, RDS3, SYT1, YPR096C, LEC1, TMH18, MRPL51, PRE2, YTH1, RPN7, GLD1, DBF20, CTR1, YLH47, YPR126C, YPR130C, NAT3, TOM5, MSS18, YPR136C, TAZ1, ASN1,
YPR146C, NCE102, SUE1, NCA2, TDA6, CUR1, KRE6, MRP2, MET16, NUT2, BSP1, YPR172W, VPS4, CSA1, DPB2, YPR177C, PRP4, HDA3, SEC23, DPM1, MLC2, HPA2, YPR195C, YPR196W, SGE1,
ARR3, YPR202W, OLI1, GDH3, CNE1, YAL056C-A, GPB2, FLC2, OAF1, SPC72, YAL045C, BOL1, GCV3, PTA1, ERV46, CLN3, YAL034C-B, FUN19, GIP4, SNC1, MYO4, FRT2, SAW1, FUN26, PSK1,
SPO7, FUN14, ERP2, YAL004W, VPS8, TFC3, NUP60, ERP1, RFA1, PAU7, DFP1, UIP3, YAR030C, MST28, YAR053W, YAR068W, YAR070C, YBL113C, PAU9, YBL107W-A, MIX23, SRO77, SEA4, RTG3, SFT2,
ECM21, BNA4, MRP21, ALG3, PET112, ATG8, YBL077W, SSA3, AAR2, YBL070C, YBL065W, PRX1, KIP1, YBL062W, YEL1, IAI11, SHP1, PTH2, PTC3, SEC17, MOH1, RRT1, PRE7, ERD2, MRPL16,
APL3, POL12, RIB1, YBL029C-A, RRN10, PIM1, RFT1, APN2, PEP1, ACH1, YBL012C, SCT1, NTH2, COQ1, GPI18, UGA2, FLR1, IPP1, YBR012C, YBR013C, MNN2, GAL7, GAL10, SCO2, OLA1,
ETR1, PDX3, CSG2, SCO1, CST26, QDR3, GIP1, ZTA1, FMP23, REG2, YBR053C, YRO2, MRX18, YBR062C, CNM1, YBR064W, ECM2, ALG14, HSP26, SLM4, SEC18, YBR085C-A, RFC5, KHA1, GWT1,
ARG3, ALY2, ARP4, PRY1, SMC3, ARG2, YJL070C, YJL068C, MPM1, LOG1, PEP8, YJL052C-A, CHM7, UBX6, RTT101, AIM22, SDH9, GYP6, YJL043W, MHP1, TAD2, KAR2, MAD2, YLL017W, YBR219C,
YCL019W, YCL074W, YBL005W-B, YDR034C-C, YDR170W-A, YDR210C-C, CSH1, YDR261C-C, YDR316W-A, YDR365W-B, LYS20, IMP21, YER053C-A, YER138C, YER137C-A, YER159C-A, YGR161C-D, YGR038C-A, YGR038C-B, YAR010C, YGR109W-A, YGR161C-C, YHL009W-B, YHL009W-A, YJR027W,
YJR028W, YLR157C-B, HSK3, YLR157C-A, YLR227W-B, YLR227W-A, ERI1, YMR045C, YNL284C-A, YNL284C-B, YOL103W-A, MIP6, YOR142W-B, YOR142W-A, YOR192C-A, YOR343W-A, YRF1-8, YPL257W-A, YPL257W-B, YPL060C-A, YPR137C-B, YPR137C-A, YPR158C-C, YPR158W-A, YBL005W-A,
YBR012W-A, AAP1, YBL101W-B, YBR012W-B, YCL020W, YDR210C-D, YHR214C-B, YHR214C-C, YJR029W, YLR410W-B, YML045W-A, YMR046C, YMR050C, YMR051C, YNL054W-B, YIL082W, YLR154W-A, YLR434C

Microarray analysis - WT vs TF Deletion (indirect evidence; Salin 2008, PMID 18627600). Strain BY4742. Condition: Grown in YPD medium at 30 ºC to and A600 of 0.5. Sodium selenite (1 mM) treatment for 80 min. Transcription factor gene deletion. Genes positively regulated (2578):
PAU8, TDA8, FLO9, YBR089W, NHP6B, YBR096W, YBR099C, FES1, SIF2, VID24, SND3, IML3, CMD1, YSA1, YBR113W, RAD16, TEF2, MRPL36, PTC4, TPS1, ATG14, OPY1, SHE3, CCZ1, AGP2,
HSL7, YBR137W, ATG42, ADH5, MRPS9, YSW1, ARA1, APD1, SPP381, IFA38, TOS1, TYR1, NPL4, UMP1, SWD3, YBR178W, FZO1, DTR1, YPC1, MBA1, RPL21A, YBR191W-A, AIM4, KTR4, BEM1,
DER1, COS111, FTH1, ERV15, AME1, NGR1, HPC2, YBP1, ATG12, PDB1, TDP1, YBR226C, MCX1, OM14, YBR232C, DAD3, VHC1, ABD1, PRP5, THI2, VVS1, ALG7, GPX2, SPO23, DUT1,
RIB5, POP4, SHG1, YBR259W, RGD1, MIC12, SLM6, SDH8, BIT2, HSM3, UBX7, CHK1, PPS1, SAF1, DUG2, SSH1, YBR284W, HAB1, YBR287W, SNF5, BSD2, SUL1, PCA1, PHO89, MAL33,
MAL32, PAU24, COS2, VBA3, HMLALPHA2, HMLALPHA1, YCL065W, MIC10, PRD1, PEX34, KAR4, PBN1, POF1, EMC1, MGR1, PDI1, YCL041C, YCL042W, GLK1, GID7, GRX1, LSB5, MXR2, STE50, FUS1,
FRM2, YCL021W-A, BUD3, ILV6, STP22, PGS1, YCL001W-A, YCL001W-B, MRPL32, YCP4, CIT2, DFP3, SAT4, ADP1, PGK1, CWH43, HTL1, HSP30, YCR023C, SLM5, RHB1, SYP1, MATALPHA2, YCR041W, TAF2,
ARE1, RSC6, CTR86, RAD18, SED4, ATG15, CPR4, SOL2, ERS1, FUB1, PTC6, SRB8, AHC2, CSM1, YCR090C, KIN82, CDC50, HMRA2, EMA35, YCR102C, YCR102W-A, PAU3, ADH7, COS7, YDL247W-A,
HXT15, THI13, AAD4, PHO13, YPD1, GYP7, PTP1, WHI4, HBT1, FMP45, GLE1, YCX1, RTN2, YDL199C, GGC1, ASF2, UFD2, PPH22, YDL185C-A, RPL41A, MRX19, AIT1, UGA3, SFA1, FAP7,
CDC9, YDL162C, ENT1, DHH1, YDL159W-A, YDL152W, RPC53, RPN5, LDB17, YDL144C, BPL1, ARF2, RPL35B, PPH21, SRF1, CDC53, STF1, CDC48, HNT1, YDL124W, SNA4, YFH1, HEM25, YDL118W, CYK3,
